A KEGG ortholog group

Reactions catalysed:
- Estrone + H+ + Oxygen + NADPH <=> 16alpha-Hydroxyestrone + NADP+ + H2O (R02356)
- Dehydroepiandrosterone + H+ + Oxygen + NADPH <=> 16alpha-Hydroxydehydroepiandrosterone + NADP+ + H2O (R03408)
- Linoleate + Oxygen + NADPH + H+ <=> 9(10)-EpOME + NADP+ + H2O (R07055)
- Linoleate + Oxygen + NADPH + H+ <=> 12(13)-EpOME + NADP+ + H2O (R07056)
- Retinoate + [Reduced NADPH---hemoprotein reductase] + Oxygen <=> all-trans-18-Hydroxyretinoic acid + [Oxidized NADPH---hemoprotein reductase] + H2O (R08390)
- Retinoate + NADPH + H+ + Oxygen <=> all-trans-5,6-Epoxyretinoic acid + NADP+ + H2O (R08391)
- Retinoate + [Reduced NADPH---hemoprotein reductase] + Oxygen <=> all-trans-4-Hydroxyretinoic acid + [Oxidized NADPH---hemoprotein reductase] + H2O (R08392)

Pathways:
- Steroid hormone biosynthesis (map00140)
- Linoleic acid metabolism (map00591)
- Retinol metabolism (map00830)
- Metabolic pathways (map01100)
- Chemical carcinogenesis - DNA adducts (map05204)
- Chemical carcinogenesis - receptor activation (map05207)

Functional classification:
- KEGG Orthology (KO) > Brite Hierarchies > Protein families: metabolism > Cytochrome P450
- Enzymes > 1. Oxidoreductases > 1.14  Acting on paired donors, with incorporation or reduction of molecular oxygen > 1.14.14  With reduced flavin or flavoprotein as one donor, and incorporation of one atom of oxygen into the other donor > 1.14.14.1  unspecific monooxygenase
- Cytochrome P450 > Cytochrome P450, animal type > CYP3 family

This ortholog is cytochrome P450 family 3 subfamily A.
KEGG ortholog K07424
Symbol: CYP3A
EC: 1.14.14.1

Genes in model organisms:
- Homo sapiens (human): CYP3A7, CYP3A4, CYP3A5, CYP3A43
- Mus musculus (house mouse): Cyp3a41b, Cyp3a59, Cyp3a11, Cyp3a13, Cyp3a16, Cyp3a44, Cyp3a41a, Cyp3a25, Cyp3a57
- Rattus norvegicus (rat): Cyp3a62, Cyp3a9, Cyp3a18, Cyp3a23-3a1, Cyp3a2, Cyp3a71-ps
- Danio rerio (zebrafish): cyp3c1, cyp3c3, cyp3a65, cyp3c2, cyp3c4

References:
- Gonzalez FJ et al. Pregnenolone 16 alpha-carbonitrile-inducible P-450 gene family: gene conversion and differential regulation. Mol Cell Biol 6:2969-76 (1986) PMID:3785219 [CYP3A2]
- Yanagimoto T et al. Mouse liver cytochrome P-450 (P-450IIIAM1): its cDNA cloning and inducibility by dexamethasone. Biochim Biophys Acta 1130:329-32 (1992) PMID:1339292 [CYP3A11]
- Ciaccio PJ et al. cDNA and deduced amino acid sequences of a dog liver cytochrome P-450 of the IIIA gene subfamily. Biochim Biophys Acta 1088:319-22 (1991) PMID:2001406 [CYP3A12]
- Dai D et al. Cloning, sequencing, heterologous expression, and characterization of murine cytochrome P450 3a25*(Cyp3a25), a testosterone 6beta-hydroxylase. J Biochem Mol Toxicol 15:90-9 (2001) PMID:11284050 [CYP3A25]
- Natsuhori M et al. Isolation of a bovine full length cytochrome P450 (CYP3A) cDNA sequence and its functional expression in V79 cells. Environ Toxicol Pharmacol 3:17-24 (1997) PMID:21781753 [CYP3A28]
- Nissen PH et al. Mapping of porcine genes belonging to two different cytochrome P450 subfamilies. Anim Genet 29:7-11 (1998) PMID:9682441 [CYP3A29]
- Sakuma T et al. A novel female-specific member of the CYP3A gene subfamily in the mouse liver. Arch Biochem Biophys 377:153-62 (2000) PMID:10775455 [CYP3A41]
- Corley-Smith GE et al. CYP3C1, the first member of a new cytochrome P450 subfamily found in zebrafish (Danio rerio). Biochem Biophys Res Commun 340:1039-46 (2006) PMID:16414346 [CYP3C1]
- McArthur AG et al. Phylogenetic analysis of the cytochrome P450 3 (CYP3) gene family. J Mol Evol 57:200-11 (2003) doi:10.1007/s00239-003-2466-x
